# References for The Endoplasmic Reticulum Retention Receptor (KDELR) Family (TC 9.B.191)

Bräuer, P., J.L. Parker, A. Gerondopoulos, I. Zimmermann, M.A. Seeger, F.A. Barr, and S. Newstead. (2019). Structural basis for pH-dependent retrieval of ER proteins from the Golgi by the KDEL receptor. Science 363: 1103-1107.
Cancino, J., J.E. Jung, and A. Luini. (2013). Regulation of Golgi signaling and trafficking by the KDEL receptor. Histochem Cell Biol 140: 395-405.
Cela, I., B. Dufrusine, C. Rossi, A. Luini, V. De Laurenzi, L. Federici, and M. Sallese. (2022). KDEL Receptors: Pathophysiological Functions, Therapeutic Options, and Biotechnological Opportunities. Biomedicines 10:.
Li, B., X. Zhang, Y. Lu, L. Zhao, Y. Guo, S. Guo, Q. Kang, J. Liu, L. Dai, L. Zhang, D. Fan, and Z. Ji. (2021). Protein 4.1R affects photodynamic therapy for B16 melanoma by regulating the transport of 5-aminolevulinic acid. Exp Cell Res 399: 112465.
Lujan, P. and F. Campelo. (2021). Should I stay or should I go? Golgi membrane spatial organization for protein sorting and retention. Arch Biochem Biophys 707: 108921.
Murshid, A. and J.F. Presley. (2004). ER-to-Golgi transport and cytoskeletal interactions in animal cells. Cell Mol Life Sci 61: 133-145.